2-hydroxy-2-methyl-butanal (cpd31537) in ModelSEED biochemistry

formula C5H10O2, charge 0, mass 102.133; SMILES CCC(C)(O)C=O; InChIKey MEHIGMLPKIJWEA-UHFFFAOYSA-N

MetaCyc CPD-19089

Formed in:
- NAD + 2-methyl-1,2-butanediol <=> NADH + H+ + 2-hydroxy-2-methyl-butanal (rxn46274)
Consumed in:
- H2O + NAD + 2-hydroxy-2-methyl-butanal => NADH + 2 H+ + 2-hydroxy-2-methylbutanoate (rxn47733)